CDP-diacylglycerol biosynthesis in Salmonella choleraesuis (strain SC-B67)

Class: Phospholipid metabolism

Sub-pathway: CDP-diacylglycerol from sn-glycerol 3-phosphate
Step 1 of 3: Glycerol-3-phosphate acyltransferase, gene plsB (SCH_4114), UniProt Q57GZ2, EC 2.3.1.15
  sn-glycerol 3-phosphate + an acyl-CoA = a 1-acyl-sn-glycero-3-phosphate + CoA [RHEA:15325]
  Location: Cell inner membrane; Peripheral membrane protein; Cytoplasmic side
  Evidence for the pathway: by sequence model
